Organism: Homo sapiens

Regulation collected from pathway and interaction resources:
1. E2F4 (Transcription factor E2F4) regulates transcription of [this gene product] [HTRIdb; PMID 17531812]

Intercellular roles and location: intracellular

Target: PAX1
Identifier: P15863
Protein name: Paired box protein Pax-1